Regulon: HutC regulon
Organism: Mesorhizobium loti MAFF303099
Source: RegPrecise 3
Regulator type: Transcription factor
Regulation mode: repressor
Size: 13 genes in 5 operons
Method: comparative genomics reconstruction; positions are relative to the first gene's start codon
Biological process: Histidine utilization
Effector: cis-Urocanic acid
Regulator family: GntR/Others
Regulator locus tag: mlr7110, mll8317
Regulog: HutC - Rhizobiales

Regulated operons:
- COG1028 (FabG)-hisD-COG1063 (Tdh)-hutC. Sites: CGTTTGTATATGCTTGTA at -82 (score 4.1); TATATGCTTGTATATGTA at -76 (score 3.8); TGCTTGTATATGTAACTT at -72 (score 4.2). Genes: COG1028 (FabG) (mlr7106): Short-chain alcohol dehydrogenase; hisD (mlr7107): Histidinol dehydrogenase (EC 1.1.1.23); COG1063 (Tdh) (mlr7108): Zn-dependent dehydrogenase; hutC (mlr7110): Histidine utilization repressor, GntR family.
- hutI-hutH-hutG-hutU-hutD. Site: AATATGTATATACATAAT at -44 (score 5.8). Genes: hutI (mlr8319): Imidazolonepropionase (EC 3.5.2.7); hutH (mlr8321): Histidine ammonia-lyase (EC 4.3.1.3); hutG (mlr8322): N-formylglutamate deformylase (EC 3.5.1.68); hutU (mlr8323): Urocanate hydratase (EC 4.2.1.49); hutD (mlr8324): Conserved hypothetical protein related to histidine degradation.
- SMa0403. Site: CAGATGTATGTACATGTA at -71 (score 4.7). Genes: SMa0403 (mlr7111): hypothetical protein.
- hisC. Sites: AAGTTACATATACAAGCA at -173 (score 4.2); TACATATACAAGCATATA at -169 (score 3.8); TACAAGCATATACAAACG at -163 (score 4.1). Genes: hisC (mll7105): Histidinol-phosphate aminotransferase.
- hutF-hutC. Site: ATTATGTATATACATATT at -71 (score 5.8). Genes: hutF (mll8318): Formiminoglutamic iminohydrolase (EC 3.5.3.13); hutC (mll8317): Histidine utilization repressor, GntR family.
